# diadenosine hexaphosphate hydrolase (ATP-forming)
KEGG ortholog K18445
Symbol: ndx1
EC: 3.6.1.61

Reactions catalysed:
  P1,P4-Bis(5'-adenosyl)tetraphosphate + H2O <=> ATP + AMP (R00184)

Pathways:
  Purine metabolism (map00230)
  Metabolic pathways (map01100)

Functional classification:
  Enzymes > 3. Hydrolases > 3.6  Acting on acid anhydrides > 3.6.1  In phosphorus-containing anhydrides > 3.6.1.61  diadenosine hexaphosphate hydrolase (ATP-forming)

References:
  Iwai T et al. The Nudix hydrolase Ndx1 from Thermus thermophilus HB8 is a diadenosine hexaphosphate hydrolase with a novel activity. J Biol Chem 279:21732-9 (2004) doi:10.1074/jbc.M312018200
